Signed pathway graph from Reactome. Organism: Homo sapiens.

Prostaglandin H2 activates or gives rise to (+) PGI2; Thromboxane A2
electron activates or gives rise to (+) PGI2; Thromboxane A2
PTGIS activates or gives rise to (+) PGI2
UniProt:P24557 TBXAS1 subunit 1 533 1-533 activates or gives rise to (+) Thromboxane A2

Genes (2): PTGIS, TBXAS1

Pathway: P450 Prostaglandin isomerizations